Relations of Homo sapiens TCIRG1 in Comparative Toxicogenomics Database, through Pathway Commons
This database curates links between chemicals and genes. Its gene-to-gene pairs are inferred by rule, often only because both genes are linked to the same chemical, so the cited papers may not show a direct effect.

TCIRG1 has its expression controlled by NOG [PMID 27188386].
TCIRG1 is affected by (-)-demecolcine [PMID 23649840]; 2,3,7,8-tetrachlorodibenzodioxine [PMID 20106945, 33387578, 34747641]; Arsenic [PMID 25304211]; FR900359 [PMID 37730182]; Vincristine [PMID 23649840]; acetylsalicylic acid [PMID 11906190]; aflatoxin B1 [PMID 27153756]; all-trans-retinoic acid [PMID 15498508, 33167477]; aristolochic acid A [PMID 33212167]; cisplatin [PMID 27392435]; diazinon [PMID 22964155]; dorsomorphin [PMID 27188386]; doxorubicin [PMID 29803840]; entinostat [PMID 27188386]; ethanol [PMID 29432896]; ivermectin [PMID 32959892]; nickel atom [PMID 24768652, 25583101]; ozone [PMID 35430440]; perfluorooctanoic acid [PMID 26879310]; pinostrobin [PMID 37777166]; rotenone [PMID 19013527, 29955902, 31648047]; sodium arsenite [PMID 34032870]; tamibarotene [PMID 15498508]; temozolomide [PMID 31758290]; valproic acid [PMID 25979313, 28001369, 29154799, 37505509].